ZNF207: pathway-derived functional interactions
Reactome functional interaction network. Organism: Homo sapiens.

ZNF207 is acted on by [expression control] TAF1.